KCNE3
Type: protein
Organism: Homo sapiens
Identifier: Q9Y6H6
Protein name: Potassium voltage-gated channel subfamily E member 3

Targets:
1. KCNE3 up-regulates the activity of KCNQ1 by binding. PMID 21911611
2. KCNE3 down-regulates the quantity of potassium(1+) (small molecule) by relocalization. PMID 11506885